# circadian clock protein PASD1
KEGG ortholog K21753
Symbol: PASD1

Functional classification:
  KEGG Orthology (KO) > Not Included in Pathway or Brite > Unclassified: genetic information processing > Transcription

Genes in model organisms:
  Homo sapiens (human): PASD1
  Rattus norvegicus (rat): Pasd1

References:
  Michael AK et al. Cancer/Testis Antigen PASD1 Silences the Circadian Clock. Mol Cell 58:743-54 (2015) PMID:25936801
